(4-propyl-L-prolyl)-[4-propyl-L-proline-carrier protein] (cpd48520) in ModelSEED biochemistry

formula C22H40N4O9PR2S, charge 1; SMILES *[NH2+][C@@H](COP(=O)([O-])OCC(C)(C)[C@@H](O)C(=O)NCCC(=O)NCCSC(=O)[C@@H]1C[C@@H](CCC)C[NH2+]1)C(*)=O

MetaCyc 4-propyl-L-prolyl-LmbN

Formed in:
- (4-propyl-L-prolyl)adenylate + a holo-[4-propyl-L-proline-carrier protein] <=> AMP + H+ + (4-propyl-L-prolyl)-[4-propyl-L-proline-carrier protein] (rxn57698)
Consumed in:
- ergothioneyl-D-alpha-D-lincosamide + (4-propyl-L-prolyl)-[4-propyl-L-proline-carrier protein] <=> H+ + ergothioneyl-N-demethyllincomycin + a holo-[4-propyl-L-proline-carrier protein] (rxn60638)